2-C-Methyl-D-erythritol 4-phosphate
KEGG compound C11434

[Properties]
Formula: C5H13O7P
Exact mass: 216.0399
Mol weight: 216.13

[Reactions]
2-C-Methyl-D-erythritol 4-phosphate + CTP <=> 4-(Cytidine 5'-diphospho)-2-C-methyl-D-erythritol + Diphosphate (R05633, EC 2.7.7.60)
2-C-Methyl-D-erythritol 4-phosphate + NADP+ <=> 1-Deoxy-D-xylulose 5-phosphate + NADPH + H+ (R05688, EC 1.1.1.267)

[Pathways]
Terpenoid backbone biosynthesis (map00900)
Biosynthesis of plant secondary metabolites (map01060)
Biosynthesis of terpenoids and steroids (map01062)
Biosynthesis of plant hormones (map01070)
Metabolic pathways (map01100)
Biosynthesis of secondary metabolites (map01110)

[Modules]
C5 isoprenoid biosynthesis, non-mevalonate pathway (M00096)

[Cross-references]
PubChem: 13606
ChEBI: 17764
KNApSAcK: C00007297
J-GLOBAL: J865.583I
